Regulon: HpdR regulon
Species: Chloroflexus sp. Y-400-fl
Database: RegPrecise 3
Biological process: Tyrosine degradation
Regulator family: TrmB
Regulator locus tag: Chy400_0871
Regulog: HpdR - Chloroflexia
Regulator type: Transcription factor
Regulation mode: repressor
Size: 2 genes in 1 operons
Method: comparative genomics reconstruction; positions are relative to the first gene's start codon

Regulated operons:
- hpdR-hpd. Site: CACCACTGATAAGTGGTG at -63 (score 7). Genes: hpdR (Chy400_0871): Predicted transcriptional regulator of tyrosine catabolism, TrmB family; hpd (Chy400_0872): 4-hydroxyphenylpyruvate dioxygenase (EC 1.13.11.27).
